HTR2C
Organism: Homo sapiens
Identifier: P28335
Protein name: 5-hydroxytryptamine receptor 2C

Regulation collected from pathway and interaction resources:
LIN7C (Protein lin-7 homolog C) acts on HTR2C [BioGRID, CellTalkDB, Cellinker, EMBRACE, Fantom5, HINT, HPRD, Ramilowski2015, connectomeDB2020, iTALK; PMID 12006486, 28298427]
TPH1 (Tryptophan 5-hydroxylase 1) activates HTR2C [CellTalkDB, Fantom5, HPMR, Wang, iTALK; PMID 32196115, 10953292]
CALM1 (Calmodulin-1) acts on HTR2C [CellTalkDB, Fantom5, HPRD, iTALK; PMID 18768750]
SLC18A1+TPH1 complex acts on HTR2C [CellChatDB, CellPhoneDB; PMID 23328530]
SLC18A1+TPH2 complex acts on HTR2C [CellChatDB, CellPhoneDB; PMID 23328530]
SLC18A2+TPH1 complex acts on HTR2C [CellChatDB, CellPhoneDB; PMID 23328530]
SLC18A2+TPH2 complex acts on HTR2C [CellChatDB, CellPhoneDB; PMID 23328530]
SLC6A4+TPH1 complex acts on HTR2C [CellChatDB, CellPhoneDB; PMID 23328530]
SLC6A4+TPH2 complex acts on HTR2C [CellChatDB, CellPhoneDB; PMID 23328530]
Signalling regulators without a cited paper, each acts on HTR2C: DDC [CellChatDB, CellPhoneDB]
RUNX1 (Runt-related transcription factor 1) induces transcription of HTR2C [Pavlidis2021; PMID 17377532]
hsa-miR-22-3p targets the mRNA of HTR2C [miRTarBase; PMID 21168126]
5202 acts on HTR2C [Guide2Pharma; PMID 10217294, 10611640, 12954071, 14709324, 15322733]
Binding partners, no direction known: HTR2A [HINT, IntAct; PMID 28258217, 30157263]; HTR2C [HINT, HPRD, IntAct; PMID 15518545, 16195233, 25770211, 28258217]; MPDZ [BioGRID, DOMINO, HINT, HPRD, LMPID, Lit-BM-17, SPIKE; PMID 9537516, 11150294, 12682077]; TMEM147 [HINT, HuRI, IntAct; PMID 33961781, 32296183]

Intercellular roles and location: cell surface, cell surface ligand, extracellular, intracellular, plasma membrane, plasma membrane transmembrane, receptor, transmembrane
NetPath pathways: Ghrelin